Organism: Clostridium perfringens ATCC 13124
Source: RegPrecise 3
Regulator type: RNA regulatory element
Size: 2 genes in 1 operons
Method: comparative genomics reconstruction; positions are relative to the first gene's start codon

Regulated operons:
- metS-metS2. Element: AGAAAATGCAATGAA... at -332 (score 85.7). Genes: metS (CPF_2847): Methionyl-tRNA synthetase (EC 6.1.1.10); metS2 (CPF_2846): Methionyl-tRNA synthetase, clostridial paralog.

Regulon: T-box(Met) regulon
Biological process: Amino acid metabolism
Effector: Met-tRNA
Regulator family: RF00230
Regulog: T-box(Met) - Clostridiaceae
